Ligand: pranlukast
Type: synthetic organic, approved drug

Targets:
CysLT1 receptor [CYSLTR1] (antagonist; pIC50 8.1-8.4; human; against [3H]LTD4 in COS-7 or HEK-293 cells; PMID 10391245, 10462554)
CysLT1 receptor [CYSLTR1] (antagonist; pKi 7.1-8.8; human; PMID 11996896, 9504401)
CysLT1 receptor [CYSLTR1] (antagonist; pIC50 10.0; human; against 33nM LTD4 Ca2+ mobilization assay in HEK-293; PMID 10462554)
CysLT2 receptor [CYSLTR2] (antagonist; pIC50 5.4; human; PMID 10851239)
CysLT2 receptor [CYSLTR2] (antagonist; pA2 7.1; human; PMID 25839425)